Pathway: galactarate degradation
Organism: Escherichia coli (strain ATCC 8739 / DSM 1576 / NBRC 3972 / NCIMB 8545 / WDCM 00012 / Crooks)

Class: Carbohydrate acid metabolism

Sub-pathway: D-glycerate from galactarate
Step 2 of 3: 5-keto-4-deoxy-D-glucarate aldolase, gene garL (EcolC_0574), UniProt B1IRJ2, EC 4.1.2.20
  5-dehydro-4-deoxy-D-glucarate = 2-hydroxy-3-oxopropanoate + pyruvate [RHEA:27726]
  2-dehydro-3-deoxy-D-glucarate = 2-hydroxy-3-oxopropanoate + pyruvate [RHEA:10268]
  Cofactors: Mg(2+)
  Evidence for the pathway: by sequence model
